Target: cathepsin C
Class: enzyme
Family: C1: Papain
Genes: human CTSC; mouse Ctsc; rat Ctsc

Ligands:
1. Approved drug: brensocatib (inhibitor, inhibition; pIC50 7.6; mouse; PMID 27690432)
2. Approved drug: brensocatib (inhibitor, inhibition; pIC50 7.7; rat; PMID 27690432)
3. Approved drug: brensocatib (inhibitor, inhibition, selective; pKd 8.6; human; PMID 27690432)
4. Approved drug: brensocatib (inhibitor, inhibition, selective; pIC50 8.4; human; PMID 27690432)
5. GSK2793660 (inhibitor, inhibition; pIC50 9.0-9.4; human; PMID 28800383)
6. HSK31858 (inhibitor, inhibition; pIC50 7.7; human; PMID 34374541)
7. IcatCXPZ-01 (inhibitor, inhibition; pIC50 7.8; human; PMID 30978322)
8. compound 3d [PMID: 3941405] (inhibitor, inhibition; pKi 5.6; human; PMID 3941405)